Text mining of the figure suggests these Homo sapiens genes: PTGS1, PTGS2, ALOX5, ALOX12, ALOX15, PTGFR, PTGER3, PTGER2, PTGER1, PTGER4, PTGIR, PTGDR
Text mining of the figure suggests these Mus musculus genes: Ptgs1, Ptgs2, Alox5, Alox12, Alox15, Ptgfr, Ptger3, Ptger2, Ptger1, Ptger4, Ptgir, Ptgdr

Caption: Schematic of depiction of arachidonic acid signaling pathway highlighting genes measured in this study. PTGS1, prostaglandin-endoperoxide synthase 1; PTGS2, prostaglandin-endoperoxide synthase 2; PLA2, phospholipase A2; CYPx, cytochrome P450 family member; ALOX5, arachidonate 5-lipoxygenase; ALOX12, arachidonate 12-lipoxygenase; ALOX15, arachidonate 15-lipoxygenase; TBXA2R, thromboxane A2 (TXA2) receptor; PTGIR, prostaglandin I2 (PGI2) receptor; PTGDR, prostaglandin D2 (PGD2) receptor; PTGFR, prostaglandin F2 (PGF2) receptor; PTGER1-4, prostaglandin E2 (PGE2) receptors 1–4.
Paper: Differential age- and disease-related effects on the expression of genes related to the arachidonic acid signaling pathway in schizophrenia. Bin Tang, et al. Psychiatry Res. ;196(2-3):201-206. PMC3361581, F1
Pathway figure: Depiction of arachidonic acid signaling pathway highlighting genes measured in this study
